cis-4-(8-Hydroxypyren-7-yl)-2-oxobut-3-enoate (cpd19538) in ModelSEED biochemistry

formula C20H11O4, charge -1, mass 316.0; SMILES O=C([O-])C(=O)/C=C\c1cc2ccc3cccc4ccc(c1O)c2c34; InChIKey VGEQGUNFRLONKV-CLFYSBASSA-M

KEGG C18272

Formed in:
- O2 + 9,10-Dihydroxybenzo[a]pyrene => H+ + cis-4-(8-Hydroxypyren-7-yl)-2-oxobut-3-enoate (rxn16046, EC 1.13.11.-)
Consumed in:
- cis-4-(8-Hydroxypyren-7-yl)-2-oxobut-3-enoate <=> Formate + 10-Oxabenzo[def]chrysen-9-one (rxn16047, EC 4.1.3.-)
- cis-4-(8-Hydroxypyren-7-yl)-2-oxobut-3-enoate <=> 7,8-Dihydropyrene-7-carboxylate (rxn16065)